Organism: Arabidopsis thaliana
Source: PlantRegMap (part 2 of 3)

- KT1 (AT2G30070), potassium transporter 1: ChIP-seq (seedling)
- WRKY25 (AT2G30250), WRKY DNA-binding protein 25: ChIP-seq (seedling)
- C4H (AT2G30490), cinnamate-4-hydroxylase: ChIP-seq (seedling)
- PSBP-2 (AT2G30790), photosystem II subunit P-2: ChIP-seq (seedling)
- AT2G30820, aspartyl/glutamyl-tRNA(Asn/Gln) amidotransferase subunit: ChIP-seq (seedling)
- SWAP70 (AT2G30880), Pleckstrin homology (PH) domain-containing protein: ChIP-seq (seedling)
- AT2G30945, ncRNA: ChIP-seq (seedling)
- AT2G30984, ncRNA: ChIP-seq (seedling)
- ATX1 (AT2G31650), homolog of anti-oxidant 1: ChIP-seq (seedling)
- MRL7-L (AT2G31840), Thioredoxin superfamily protein: ChIP-seq (seedling)
- CNX2 (AT2G31955), cofactor of nitrate reductase and xanthine dehydrogenase 2: ChIP-seq (seedling)
- PTAC18 (AT2G32180), plastid transcriptionally active 18: ChIP-seq (seedling)
- ARASP (AT2G32480), chloroplastic membrane metallo proteases: ChIP-seq (seedling)
- EMB2795 (AT2G32590), condensin complex subunit: ChIP-seq (seedling)
- AT2G32650, RmlC-like cupins superfamily protein: ChIP-seq (seedling)
- AT2G33510, ATP-dependent RNA helicase: ChIP-seq (seedling)
- PID (AT2G34650), Protein kinase superfamily protein: ChIP-seq (seedling)
- TO1 (AT2G35010), thioredoxin O1: ChIP-seq (seedling)
- AT2G35040, AICARFT/IMPCHase bienzyme family protein: ChIP-seq (seedling)
- AT2G35050, kinase superfamily with octicosapeptide/Phox/Bem1p domain-containing protein: ChIP-seq (seedling)
- AT2G35170, Histone H3 K4-specific methyltransferase SET7/9 family protein: ChIP-seq (seedling)
- LEA18 (AT2G35300), Late embryogenesis abundant protein, group 1 protein: ChIP-seq (seedling)
- AT2G35840, Sucrose-6F-phosphate phosphohydrolase family protein: ChIP-seq (seedling)
- AT2G36026, Ovate family protein: ChIP-seq (seedling)
- AT2G36290, alpha/beta-Hydrolases superfamily protein: ChIP-seq (seedling)
- AT2G36300, Integral membrane Yip1 family protein: ChIP-seq (seedling)
- ZPR4 (AT2G36307), ncRNA: ChIP-seq (seedling)
- AT2G36350, Protein kinase superfamily protein: ChIP-seq (seedling)
- AT2G36550, haloacid dehalogenase-like hydrolase family protein: ChIP-seq (seedling)
- ECP63 (AT2G36640), embryonic cell protein 63: ChIP-seq (seedling)
- MAT3 (AT2G36880), methionine adenosyltransferase 3: ChIP-seq (seedling)
- RAX2 (AT2G36890), Duplicated homeodomain-like superfamily protein: ChIP-seq (seedling)
- MEMB11 (AT2G36900), membrin 11: ChIP-seq (seedling)
- AT2G36940: ChIP-seq (seedling)
- AT2G36950, Heavy metal transport/detoxification superfamily protein: ChIP-seq (seedling)
- MAKR3 (AT2G37380), membrane-associated kinase regulator: ChIP-seq (seedling)
- AT2G37700, Fatty acid hydroxylase superfamily: ChIP-seq (seedling)
- SOUL-1 (AT2G37970), SOUL heme-binding family protein: ChIP-seq (seedling)
- PECT1 (AT2G38670), phosphorylethanolamine cytidylyltransferase 1: ChIP-seq (seedling)
- AT2G38800, Plant calmodulin-binding protein-like protein: ChIP-seq (seedling)
- AT2G38823, uncharacterized protein: ChIP-seq (seedling)
- AT2G38920, SPX (SYG1/Pho81/XPR1) domain-containing protein / zinc finger (C3HC4-type RING finger) protein-like protein: ChIP-seq (seedling)
- AT2G39260, regulator of nonsense transcripts UPF2: ChIP-seq (seedling)
- AT2G39280, Ypt/Rab-GAP domain of gyp1p superfamily protein: ChIP-seq (seedling)
- PGP1 (AT2G39290), phosphatidylglycerolphosphate synthase 1: ChIP-seq (seedling)
- BPM3 (AT2G39760), BTB/POZ/MATH-domains containing protein: ChIP-seq (seedling)
- CYT1 (AT2G39770), Glucose-1-phosphate adenylyltransferase family protein: ChIP-seq (seedling)
- HOS1 (AT2G39810), ubiquitin-protein ligase: ChIP-seq (seedling)
- MYB25 (AT2G39880), myb domain protein 25: ChIP-seq (seedling)
- AT2G40070, flocculation FLO11-like protein: ChIP-seq (seedling)
- CZF1 (AT2G40140), zinc finger (CCCH-type) family protein: ChIP-seq (seedling)
- ATG18C (AT2G40810), autophagy-like protein: ChIP-seq (seedling)
- AT2G41050, PQ-loop repeat family protein / transmembrane family protein: ChIP-seq (seedling)
- AT2G42190, rho GTPase-activating gacO-like protein: ChIP-seq (seedling)
- AT2G42485, ncRNA: ChIP-seq (seedling)
- AT2G42560, late embryogenesis abundant domain-containing protein / LEA domain-containing protein: ChIP-seq (seedling)
- AT2G42975, myosin-G heavy chain-like protein: ChIP-seq (seedling)
- AT2G43140, basic helix-loop-helix (bHLH) DNA-binding superfamily protein: ChIP-seq (seedling)
- AT2G43260, F-box and associated interaction domains-containing protein: ChIP-seq (seedling)
- AT2G43375, ncRNA: ChIP-seq (seedling)
- CHI (AT2G43570), chitinase: ChIP-seq (seedling)
- RAB6A (AT2G44610), Ras-related small GTP-binding family protein: ChIP-seq (seedling)
- AT2G44710, RNA-binding (RRM/RBD/RNP motifs) family protein: ChIP-seq (seedling)
- WRKY12 (AT2G44745), WRKY family transcription factor: ChIP-seq (seedling)
- EMB2766 (AT2G45000), structural constituent of nuclear pore: ChIP-seq (seedling)
- AT2G46060, transmembrane protein-like protein: ChIP-seq (seedling)
- AT2G46200, U11/U12 small nuclear ribonucleoprotein: ChIP-seq (seedling)
- SLD2 (AT2G46210), Fatty acid/sphingolipid desaturase: ChIP-seq (seedling)
- CNGC12 (AT2G46450), cyclic nucleotide-gated channel 12: ChIP-seq (seedling)
- AT2G46850, Protein kinase superfamily protein: ChIP-seq (seedling)
- ASY3 (AT2G46980), asynaptic protein: ChIP-seq (seedling)
- UPB1 (AT2G47270), transcription factor UPBEAT protein: ChIP-seq (seedling)
- AT2G47350, HIT zinc finger and PAPA-1-like domain-containing protein: ChIP-seq (seedling)
- AT2G47370, Calcium-dependent phosphotriesterase superfamily protein: ChIP-seq (seedling)
- AT2G47680, zinc finger (CCCH type) helicase family protein: ChIP-seq (seedling)
- NF-YB5 (AT2G47810), nuclear factor Y, subunit B5: ChIP-seq (seedling)
- AGP26 (AT2G47930), arabinogalactan protein 26: ChIP-seq (seedling)
- HYP1 (AT3G01100), hypothetical protein 1: ChIP-seq (seedling)
- AT3G01160, pre-rRNA-processing ESF1-like protein: ChIP-seq (seedling)
- AT3G01740, Mitochondrial ribosomal protein L37: ChIP-seq (seedling)
- BET10 (AT3G01770), bromodomain and extraterminal domain protein 10: ChIP-seq (seedling)
- TPLATE (AT3G01780), ARM repeat superfamily protein: ChIP-seq (seedling)
- AT3G01820, P-loop containing nucleoside triphosphate hydrolases superfamily protein: ChIP-seq (seedling)
- RGP1 (AT3G02230), reversibly glycosylated polypeptide 1: ChIP-seq (seedling)
- GAUT9 (AT3G02350), galacturonosyltransferase 9: ChIP-seq (seedling)
- AT3G02510, Regulator of chromosome condensation (RCC1) family protein: ChIP-seq (seedling)
- AT3G02710, ARM repeat superfamily protein: ChIP-seq (seedling)
- ZFN1 (AT3G02830), zinc finger protein 1: ChIP-seq (seedling)
- RPA32B (AT3G02920), Replication protein A, subunit RPA32: ChIP-seq (seedling)
- LCAT3 (AT3G03310), lecithin:cholesterol acyltransferase 3: ChIP-seq (seedling)
- AT3G03341, cold-regulated protein: ChIP-seq (seedling)
- AT3G03370, uncharacterized protein: ChIP-seq (seedling)
- DEG7 (AT3G03380), DegP protease 7: ChIP-seq (seedling)
- DRT102 (AT3G04880), DNA-damage-repair/toleration protein (DRT102): ChIP-seq (seedling)
- AT3G04930, DNA-binding storekeeper protein-related transcriptional regulator: ChIP-seq (seedling)
- AT3G05130, paramyosin-like protein: ChIP-seq (seedling)
- AT3G05180, GDSL-like Lipase/Acylhydrolase superfamily protein: ChIP-seq (seedling)
- MEF19 (AT3G05240), mitochondrial editing factor 19: ChIP-seq (seedling)
- AT3G05460, sporozoite surface protein-like protein: ChIP-seq (seedling)
- SYP43 (AT3G05710), syntaxin of plants 43: ChIP-seq (seedling)
- AT3G05858, uncharacterized protein: ChIP-seq (seedling)
- NP3 (AT3G06030), NPK1-related protein kinase 3: ChIP-seq (seedling)
- AT3G06280, F-box associated ubiquitination effector family protein: ChIP-seq (seedling)
- CHR11 (AT3G06400), chromatin-remodeling protein 11: ChIP-seq (seedling)
- AT3G07000, Cysteine/Histidine-rich C1 domain family protein: ChIP-seq (seedling)
- NSN1 (AT3G07050), GTP-binding family protein: ChIP-seq (seedling)
- AT3G07090, PPPDE putative thiol peptidase family protein: ChIP-seq (seedling)
- AT3G07170, Sterile alpha motif (SAM) domain-containing protein: ChIP-seq (seedling)
- AT3G07200, RING/U-box superfamily protein: ChIP-seq (seedling)
- AT3G07900, O-fucosyltransferase family protein: ChIP-seq (seedling)
- AT3G07950, rhomboid protein-like protein: ChIP-seq (seedling)
- PIP5K6 (AT3G07960), Phosphatidylinositol-4-phosphate 5-kinase family protein: ChIP-seq (seedling)
- AT3G08520, Ribosomal protein L41 family: ChIP-seq (seedling)
- AT3G08530, Clathrin, heavy chain: ChIP-seq (seedling)
- AT3G08640, alphavirus core family protein (DUF3411): ChIP-seq (seedling)
- AT3G08930, LMBR1-like membrane protein: ChIP-seq (seedling)
- AT3G09000, proline-rich family protein: ChIP-seq (seedling)
- Fes1A (AT3G09350): ChIP-seq (seedling)
- AT3G09490, Tetratricopeptide repeat (TPR)-like superfamily protein: ChIP-seq (seedling)
- APX2 (AT3G09640), ascorbate peroxidase 2: ChIP-seq (seedling)
- MCM8 (AT3G09660), minichromosome maintenance 8: ChIP-seq (seedling)
- AT3G09860, actin T1-like protein: ChIP-seq (seedling)
- AT3G10090, Nucleic acid-binding, OB-fold-like protein: ChIP-seq (seedling)
- MEE67 (AT3G10110), Mitochondrial import inner membrane translocase subunit Tim17/Tim22/Tim23 family protein: ChIP-seq (seedling)
- AT3G10200, S-adenosyl-L-methionine-dependent methyltransferases superfamily protein: ChIP-seq (seedling)
- AT3G10300, Calcium-binding EF-hand family protein: ChIP-seq (seedling)
- PAL4 (AT3G10340), phenylalanine ammonia-lyase 4: ChIP-seq (seedling)
- SUN2 (AT3G10730), SAD1/UNC-84 domain protein 2: ChIP-seq (seedling)
- AT3G11130, Clathrin, heavy chain: ChIP-seq (seedling)
- AT3G11285, tRNA-Arg: ChIP-seq (seedling)
- AT3G11385, Cysteine/Histidine-rich C1 domain family protein: ChIP-seq (seedling)
- AT3G11620, alpha/beta-Hydrolases superfamily protein: ChIP-seq (seedling)
- AT3G11640, uncharacterized protein: ChIP-seq (seedling)
- HST (AT3G11945), homogentisate prenyltransferase: ChIP-seq (seedling)
- TBL1 (AT3G12060), trichome birefringence-like protein (DUF828): ChIP-seq (seedling)
- TGA6 (AT3G12250), TGACG motif-binding factor 6: ChIP-seq (seedling)
- AT3G12410, Polynucleotidyl transferase, ribonuclease H-like superfamily protein: ChIP-seq (seedling)
- AT3G12502, ncRNA: ChIP-seq (seedling)
- AT3G12710, DNA glycosylase superfamily protein: ChIP-seq (seedling)
- ALIS1 (AT3G12740), ALA-interacting subunit 1: ChIP-seq (seedling)
- SDRB (AT3G12800), short-chain dehydrogenase-reductase B: ChIP-seq (seedling)
- AT3G12830, SAUR-like auxin-responsive protein family: ChIP-seq (seedling)
- AT3G12910, NAC (No Apical Meristem) domain transcriptional regulator superfamily protein: ChIP-seq (seedling)
- ATSPO11-1 (AT3G13170), Spo11/DNA topoisomerase VI, subunit A protein: ChIP-seq (seedling)
- GIP1 (AT3G13222), GBF-interacting protein 1: ChIP-seq (seedling)
- VCS (AT3G13300), Transducin/WD40 repeat-like superfamily protein: ChIP-seq (seedling)
- AT3G13480, nuclear polyadenylated RNA-binding protein: ChIP-seq (seedling)
- AT3G13910, hypothetical protein (DUF3511): ChIP-seq (seedling)
- AT3G13930, Dihydrolipoamide acetyltransferase, long form protein: ChIP-seq (seedling)
- AT3G13940, DNA binding / DNA-directed RNA polymerase: ChIP-seq (seedling)
- AT3G14750, structural maintenance of chromosomes domain protein: ChIP-seq (seedling)
- AT3G14860, NHL domain-containing protein: ChIP-seq (seedling)
- AT3G14910, Rab3 GTPase-activating protein non-catalytic subunit: ChIP-seq (seedling)
- ROS4 (AT3G14980), Acyl-CoA N-acyltransferase with RING/FYVE/PHD-type zinc finger protein: ChIP-seq (seedling)
- AT3G15180, ARM repeat superfamily protein: ChIP-seq (seedling)
- APG8H (AT3G15580), Ubiquitin-like superfamily protein: ChIP-seq (seedling)
- AT3G15780, uncharacterized protein: ChIP-seq (seedling)
- MBD11 (AT3G15790), methyl-CPG-binding domain 11: ChIP-seq (seedling)
- PIFI (AT3G15840), post-illumination chlorophyll fluorescence increase: ChIP-seq (seedling)
- FAD5 (AT3G15850), fatty acid desaturase 5: ChIP-seq (seedling)
- AT3G16175, Thioesterase superfamily protein: ChIP-seq (seedling)
- AT3G16565, threonyl and alanyl tRNA synthetase second additional domain-containing protein: ChIP-seq (seedling)
- TOC120 (AT3G16620), translocon outer complex protein 120: ChIP-seq (seedling)
- HEB2 (AT3G16730), condensin-2 complex subunit H2-like protein: ChIP-seq (seedling)
- AT3G16840, P-loop containing nucleoside triphosphate hydrolases superfamily protein: ChIP-seq (seedling)
- ECT6 (AT3G17330), evolutionarily conserved C-terminal region 6: ChIP-seq (seedling)
- RPL3P (AT3G17465), ribosomal protein L3 plastid: ChIP-seq (seedling)
- AT3G17500, F-box family protein: ChIP-seq (seedling)
- AT3G17520, Late embryogenesis abundant protein (LEA) family protein: ChIP-seq (seedling)
- AT3G17530, F-box and associated interaction domains-containing protein: ChIP-seq (seedling)
- AT3G17640, Leucine-rich repeat (LRR) family protein: ChIP-seq (seedling)
- ENA (AT3G17668), DnaJ/Hsp40 cysteine-rich domain superfamily protein: ChIP-seq (seedling)
- GAD5 (AT3G17760), glutamate decarboxylase 5: ChIP-seq (seedling)
- AT3G17830, Molecular chaperone Hsp40/DnaJ family protein: ChIP-seq (seedling)
- AT3G18210, 2-oxoglutarate (2OG) and Fe(II)-dependent oxygenase superfamily protein: ChIP-seq (seedling)
- AT3G18230, Octicosapeptide/Phox/Bem1p family protein: ChIP-seq (seedling)
- AT3G18360, VQ motif-containing protein: ChIP-seq (seedling)
- ALMT9 (AT3G18440), aluminum-activated malate transporter 9: ChIP-seq (seedling)
- AT3G18620, DHHC-type zinc finger family protein: ChIP-seq (seedling)
- AT3G18640, Zinc finger C-x8-C-x5-C-x3-H type family protein: ChIP-seq (seedling)
- LPAT5 (AT3G18850), lysophosphatidyl acyltransferase 5: ChIP-seq (seedling)
- AT3G18860, transducin family protein / WD-40 repeat family protein: ChIP-seq (seedling)
- VRN1 (AT3G18990), AP2/B3-like transcriptional factor family protein: ChIP-seq (seedling)
- AT3G19595, Haloacid dehalogenase-like hydrolase (HAD) superfamily protein: ChIP-seq (seedling)
- CYP705A19 (AT3G20100), cytochrome P450, family 705, subfamily A, polypeptide 19: ChIP-seq (seedling)
- CYP705A22 (AT3G20130), cytochrome P450, family 705, subfamily A, polypeptide 22: ChIP-seq (seedling)
- EHD1 (AT3G20290), EPS15 homology domain 1: ChIP-seq (seedling)
- PAP18 (AT3G20500), purple acid phosphatase 18: ChIP-seq (seedling)
- AT3G20650, mRNA capping enzyme family protein: ChIP-seq (seedling)
- AT3G20690, F-box and associated interaction domains-containing protein: ChIP-seq (seedling)
- RBL (AT3G21060), Noc2p family: ChIP-seq (seedling)
- MKK5 (AT3G21220), MAP kinase kinase 5: ChIP-seq (seedling)
- AT3G21600, Senescence/dehydration-associated protein-like protein: ChIP-seq (seedling)
- AT3G21710, uncharacterized protein: ChIP-seq (seedling)
- ICL (AT3G21720), isocitrate lyase: ChIP-seq (seedling)
- UGT71B8 (AT3G21800), UDP-glucosyl transferase 71B8: ChIP-seq (seedling)
- AT3G22570, Bifunctional inhibitor/lipid-transfer protein/seed storage 2S albumin superfamily protein: ChIP-seq (seedling)
- AT3G22670, Pentatricopeptide repeat (PPR) superfamily protein: ChIP-seq (seedling)
- DMC1 (AT3G22880), DNA repair (Rad51) family protein: ChIP-seq (seedling)
- AT3G23180, HR-like lesion-inducing protein-like protein: ChIP-seq (seedling)
- bHLH34 (AT3G23210), basic helix-loop-helix (bHLH) DNA-binding superfamily protein: ChIP-seq (seedling)
- AT3G23300, S-adenosyl-L-methionine-dependent methyltransferases superfamily protein: ChIP-seq (seedling)
- AT3G23325, Splicing factor 3B subunit 5/RDS3 complex subunit 10: ChIP-seq (seedling)
- KINESIN-12B (AT3G23670), phragmoplast-associated kinesin-related protein: ChIP-seq (seedling)
- Tic22-III (AT3G23710), Tic22-like family protein: ChIP-seq (seedling)
- GRP4 (AT3G23830), glycine-rich RNA-binding protein 4: ChIP-seq (seedling)
- AT3G24240, Leucine-rich repeat receptor-like protein kinase family protein: ChIP-seq (seedling)
- CDC45 (AT3G25100), cell division cycle 45: ChIP-seq (seedling)
- AT3G25160, ER lumen protein retaining receptor family protein: ChIP-seq (seedling)
- AT3G25233: ChIP-seq (seedling)
- AT3G25240, sulfate/thiosulfate import ATP-binding protein, putative (DUF506): ChIP-seq (seedling)
- AT3G25600, Calcium-binding EF-hand family protein: ChIP-seq (seedling)
- MAP1B (AT3G25740), methionine aminopeptidase 1C: ChIP-seq (seedling)
- CYP71B4 (AT3G26280), cytochrome P450, family 71, subfamily B, polypeptide 4: ChIP-seq (seedling)
- AT3G26480, Transducin family protein / WD-40 repeat family protein: ChIP-seq (seedling)
- AT3G26550, Cysteine/Histidine-rich C1 domain family protein: ChIP-seq (seedling)
- AT3G26580, Tetratricopeptide repeat (TPR)-like superfamily protein: ChIP-seq (seedling)
- AT3G26730, RING/U-box superfamily protein: ChIP-seq (seedling)
- CCL (AT3G26740), CCR-like protein: ChIP-seq (seedling)
- TSO2 (AT3G27060), Ferritin/ribonucleotide reductase-like family protein: ChIP-seq (seedling)
- AT3G27415, uncharacterized protein: ChIP-seq (seedling)
- UKL5 (AT3G27440), uridine kinase-like 5: ChIP-seq (seedling)
- AT3G27470, lysine ketoglutarate reductase trans-splicing protein (DUF707): ChIP-seq (seedling)
- RPL12-C (AT3G27850), ribosomal protein L12-C: ChIP-seq (seedling)
- AT3G27884, ncRNA: ChIP-seq (seedling)
- TBL22 (AT3G28150), TRICHOME BIREFRINGENCE-LIKE 22: ChIP-seq (seedling)
- PMZ (AT3G28210), zinc finger (AN1-like) family protein: ChIP-seq (seedling)
- AT3G28670, oxidoreductase, zinc-binding dehydrogenase family protein: ChIP-seq (seedling)
- CYP81D11 (AT3G28740), Cytochrome P450 superfamily protein: ChIP-seq (seedling)
- RLP43 (AT3G28890), receptor like protein 43: ChIP-seq (seedling)
- AT3G29033, glycine-rich protein: ChIP-seq (seedling)
- UGD2 (AT3G29360), UDP-glucose 6-dehydrogenase family protein: ChIP-seq (seedling)
- AT3G42150, uncharacterized protein: ChIP-seq (seedling)
- AT3G42660, transducin family protein / WD-40 repeat family protein: ChIP-seq (seedling)
- TES (AT3G43210), ATP binding microtubule motor family protein: ChIP-seq (seedling)
- AT3G43430, RING/U-box superfamily protein: ChIP-seq (seedling)
- AAO2 (AT3G43600), aldehyde oxidase 2: ChIP-seq (seedling)
- AT3G43850, uncharacterized protein: ChIP-seq (seedling)
- AT3G45050, uncharacterized protein: ChIP-seq (seedling)
- EXLA3 (AT3G45960), expansin-like A3: ChIP-seq (seedling)
- AT3G45965, tRNA-Val: ChIP-seq (seedling)
- ADF2 (AT3G46000), actin depolymerizing factor 2: ChIP-seq (seedling)
- AT3G46490, 2-oxoglutarate (2OG) and Fe(II)-dependent oxygenase superfamily protein: ChIP-seq (seedling)
- ACT12 (AT3G46520), actin-12: ChIP-seq (seedling)
- AT3G46690, UDP-Glycosyltransferase superfamily protein: ChIP-seq (seedling)
- CRR2 (AT3G46790), Tetratricopeptide repeat (TPR)-like superfamily protein: ChIP-seq (seedling)
- AT3G46960, RNA helicase, ATP-dependent, SK12/DOB1 protein: ChIP-seq (seedling)
- ftsh7 (AT3G47060), FTSH protease 7: ChIP-seq (seedling)
- AT3G47250, transmembrane protein, putative (DUF247): ChIP-seq (seedling)
- ABCA4 (AT3G47750), ATP binding cassette subfamily A4: ChIP-seq (seedling)
- AT3G47965, uncharacterized protein: ChIP-seq (seedling)
- AT3G48140, B12D protein: ChIP-seq (seedling)
- AT3G48820, Glycosyltransferase family 29 (sialyltransferase) family protein: ChIP-seq (seedling)
- AT3G49630, 2-oxoglutarate (2OG) and Fe(II)-dependent oxygenase superfamily protein: ChIP-seq (seedling)
- BCAT3 (AT3G49680), branched-chain aminotransferase 3: ChIP-seq (seedling)
- AT3G50682: ChIP-seq (seedling)
- STY1 (AT3G51060), Lateral root primordium (LRP) protein-like protein: ChIP-seq (seedling)
- AT3G51130, uncharacterized protein: ChIP-seq (seedling)
- AT3G51171, F-box and associated interaction domains-containing protein: ChIP-seq (seedling)
- PAD1 (AT3G51260), 20S proteasome alpha subunit PAD1: ChIP-seq (seedling)
- BZIP24 (AT3G51960), basic leucine zipper 24: ChIP-seq (seedling)
- AT3G52100, RING/FYVE/PHD-type zinc finger family protein: ChIP-seq (seedling)
- AT3G52220, leukocyte immunoglobulin-like receptor family A protein: ChIP-seq (seedling)
- AT3G52285, tRNA-Pro: ChIP-seq (seedling)
- SPP2 (AT3G52340), sucrose-6F-phosphate phosphohydrolase 2: ChIP-seq (seedling)
- VSR1 (AT3G52850), vacuolar sorting receptor homolog 1: ChIP-seq (seedling)
- AT3G53010, carbohydrate esterase, putative (DUF303): ChIP-seq (seedling)
- STV1 (AT3G53020), Ribosomal protein L24e family protein: ChIP-seq (seedling)
- SRPK4 (AT3G53030), ser/arg-rich protein kinase 4: ChIP-seq (seedling)
- UGT73D1 (AT3G53150), UDP-glucosyl transferase 73D1: ChIP-seq (seedling)
- PAS1 (AT3G54010), FKBP-type peptidyl-prolyl cis-trans isomerase family protein: ChIP-seq (seedling)
- PTR1 (AT3G54140), peptide transporter 1: ChIP-seq (seedling)
- RPB5E (AT3G54490), RNA polymerase II fifth largest subunit, E: ChIP-seq (seedling)
- AT3G54510, Early-responsive to dehydration stress protein (ERD4): ChIP-seq (seedling)
- AT3G54625, ncRNA: ChIP-seq (seedling)
- ZR3 (AT3G54826), Zim17-type zinc finger protein: ChIP-seq (seedling)
- SMZ (AT3G54990), Integrase-type DNA-binding superfamily protein: ChIP-seq (seedling)
- AT3G55140, Pectin lyase-like superfamily protein: ChIP-seq (seedling)
- AT3G55240, Plant protein 1589 of unknown function: ChIP-seq (seedling)
- AT3G55310, NAD(P)-binding Rossmann-fold superfamily protein: ChIP-seq (seedling)
- AT3G55780, Glycosyl hydrolase superfamily protein: ChIP-seq (seedling)
- UGP3 (AT3G56040), UDP-glucose pyrophosphorylase 3: ChIP-seq (seedling)
- AT3G56080, S-adenosyl-L-methionine-dependent methyltransferases superfamily protein: ChIP-seq (seedling)
- AT3G56290, potassium transporter: ChIP-seq (seedling)
- WRKY70 (AT3G56400), WRKY DNA-binding protein 70: ChIP-seq (seedling)
- AT3G56820, RmlC-type cupin: ChIP-seq (seedling)
- AT3G56920, DHHC-type zinc finger family protein: ChIP-seq (seedling)
- AT3G57010, Calcium-dependent phosphotriesterase superfamily protein: ChIP-seq (seedling)
- CBL (AT3G57050), cystathionine beta-lyase: ChIP-seq (seedling)
- BPG2 (AT3G57180), P-loop containing nucleoside triphosphate hydrolases superfamily protein: ChIP-seq (seedling)
- AT3G57420, transmembrane protein, putative (DUF288): ChIP-seq (seedling)
- AT3G57460, catalytic/ metal ion binding / metalloendopeptidase/ zinc ion binding protein: ChIP-seq (seedling)
- AT3G57470, Insulinase (Peptidase family M16) family protein: ChIP-seq (seedling)
- AT3G57680, Peptidase S41 family protein: ChIP-seq (seedling)
- SPL15 (AT3G57920), squamosa promoter binding protein-like 15: ChIP-seq (seedling)
- AT3G57950, cotton fiber protein: ChIP-seq (seedling)
- AT3G57990, uncharacterized protein: ChIP-seq (seedling)
- BZIP61 (AT3G58120), Basic-leucine zipper (bZIP) transcription factor family protein: ChIP-seq (seedling)
- AT3G58450, Adenine nucleotide alpha hydrolases-like superfamily protein: ChIP-seq (seedling)
- AT3G58540, uncharacterized protein: ChIP-seq (seedling)
- AT3G58600, Adaptin ear-binding coat-associated protein 1 NECAP-1: ChIP-seq (seedling)
- AT3G59130, Cysteine/Histidine-rich C1 domain family protein: ChIP-seq (seedling)
- AT3G59780, Rhodanese/Cell cycle control phosphatase superfamily protein: ChIP-seq (seedling)
- LETM1 (AT3G59820), LETM1-like protein: ChIP-seq (seedling)
- AT3G59870, uncharacterized protein: ChIP-seq (seedling)
- AT3G59923, tRNA-Val: ChIP-seq (seedling)
- BGLU27 (AT3G60120), beta glucosidase 27: ChIP-seq (seedling)
- CDS5 (AT3G60620), cytidinediphosphate diacylglycerol synthase 5: ChIP-seq (seedling)
- AT3G60897: ChIP-seq (seedling)
- HDG1 (AT3G61150), homeodomain GLABROUS 1: ChIP-seq (seedling)
- RS31 (AT3G61860), RNA-binding (RRM/RBD/RNP motifs) family protein: ChIP-seq (seedling)
- UBQ5 (AT3G62250), ubiquitin 5: ChIP-seq (seedling)
- AT3G62360, Carbohydrate-binding-like fold: ChIP-seq (seedling)
- SAF1 (AT3G62440), F-box/RNI-like superfamily protein: ChIP-seq (seedling)
- AT3G62470, Pentatricopeptide repeat (PPR) superfamily protein: ChIP-seq (seedling)
- AT3G62590, alpha/beta-Hydrolases superfamily protein: ChIP-seq (seedling)
- AT3G62630, stress response NST1-like protein (DUF1645): ChIP-seq (seedling)
- RTFL14 (AT3G63088), ROTUNDIFOLIA like 14: ChIP-seq (seedling)
- CYCP1;1 (AT3G63120), cyclin p1;1: ChIP-seq (seedling)
- RANGAP1 (AT3G63130), RAN GTPase activating protein 1: ChIP-seq (seedling)
- OTP86 (AT3G63370), Tetratricopeptide repeat (TPR)-like superfamily protein: ChIP-seq (seedling)
- EMB3126 (AT3G63490), Ribosomal protein L1p/L10e family: ChIP-seq (seedling)
- AT3G63510, FMN-linked oxidoreductases superfamily protein: ChIP-seq (seedling)
- RLK4 (AT4G00340), receptor-like protein kinase 4: ChIP-seq (seedling)
- GPAT8 (AT4G00400), glycerol-3-phosphate acyltransferase 8: ChIP-seq (seedling)
- AT4G00520, Acyl-CoA thioesterase family protein: ChIP-seq (seedling)
- LIF2 (AT4G00830), RNA-binding (RRM/RBD/RNP motifs) family protein: ChIP-seq (seedling)
- GIF3 (AT4G00850), GRF1-interacting factor 3: ChIP-seq (seedling)
- UMAMIT29 (AT4G01430), nodulin MtN21 /EamA-like transporter family protein: ChIP-seq (seedling)
- AT4G01590, DNA-directed RNA polymerase III subunit: ChIP-seq (seedling)
- AT4G02010, Protein kinase superfamily protein: ChIP-seq (seedling)
- SEC15B (AT4G02350), exocyst complex component sec15B: ChIP-seq (seedling)
- PMS1 (AT4G02460), DNA mismatch repair protein: ChIP-seq (seedling)
- AT4G02465, uncharacterized protein: ChIP-seq (seedling)
- AT4G02620, vacuolar ATPase subunit F family protein: ChIP-seq (seedling)
- AT4G02630, Protein kinase superfamily protein: ChIP-seq (seedling)
- AT4G03030, Galactose oxidase/kelch repeat superfamily protein: ChIP-seq (seedling)
- AT4G03100, Rho GTPase activating protein with PAK-box/P21-Rho-binding domain-containing protein: ChIP-seq (seedling)
- AT4G03260, Outer arm dynein light chain 1 protein: ChIP-seq (seedling)
- PUX4 (AT4G04210), plant UBX domain containing protein 4: ChIP-seq (seedling)
- MYB74 (AT4G05100), myb domain protein 74: ChIP-seq (seedling)
- AT4G05470, RNI-like superfamily protein: ChIP-seq (seedling)
- AT4G07825, uncharacterized protein: ChIP-seq (seedling)
- AT4G09500, UDP-Glycosyltransferase superfamily protein: ChIP-seq (seedling)
- AT4G09520, Cofactor-independent phosphoglycerate mutase: ChIP-seq (seedling)
- GASA3 (AT4G09600), GAST1 protein homolog 3: ChIP-seq (seedling)
- TT8 (AT4G09820), basic helix-loop-helix (bHLH) DNA-binding superfamily protein: ChIP-seq (seedling)
- AT4G09970, uncharacterized protein: ChIP-seq (seedling)
- HSD5 (AT4G10020), hydroxysteroid dehydrogenase 5: ChIP-seq (seedling)
- AT4G10360, TRAM, LAG1 and CLN8 (TLC) lipid-sensing domain containing protein: ChIP-seq (seedling)
- AT4G10370, Cysteine/Histidine-rich C1 domain family protein: ChIP-seq (seedling)
- AT4G10955, alpha/beta-Hydrolases superfamily protein: ChIP-seq (seedling)
- UGE5 (AT4G10960), UDP-D-glucose/UDP-D-galactose 4-epimerase 5: ChIP-seq (seedling)
- MTSSB (AT4G11060), mitochondrially targeted single-stranded DNA binding protein: ChIP-seq (seedling)
- AHL1 (AT4G12080), AT-hook motif nuclear-localized protein 1: ChIP-seq (seedling)
- AT4G12680, uncharacterized protein: ChIP-seq (seedling)
- AT4G13130, Cysteine/Histidine-rich C1 domain family protein: ChIP-seq (seedling)
- YUC2 (AT4G13260), Flavin-binding monooxygenase family protein: ChIP-seq (seedling)
- LRX3 (AT4G13340), Leucine-rich repeat (LRR) family protein: ChIP-seq (seedling)
- AT4G13495, ncRNA: ChIP-seq (seedling)
- GR-RBP2 (AT4G13850), glycine-rich RNA-binding protein 2: ChIP-seq (seedling)
- RHF1A (AT4G14220), RING-H2 group F1A: ChIP-seq (seedling)
- AT4G14230, CBS domain protein with a domain protein (DUF21): ChIP-seq (seedling)
- AT4G14350, AGC (cAMP-dependent, cGMP-dependent and protein kinase C) kinase family protein: ChIP-seq (seedling)
- AT4G14360, S-adenosyl-L-methionine-dependent methyltransferases superfamily protein: ChIP-seq (seedling)
- IAA14 (AT4G14550), indole-3-acetic acid inducible 14: ChIP-seq (seedling)
- IAA1 (AT4G14560), indole-3-acetic acid inducible: ChIP-seq (seedling)
- AT4G14746, neurogenic locus notch-like protein: ChIP-seq (seedling)
- AT4G14805, Bifunctional inhibitor/lipid-transfer protein/seed storage 2S albumin superfamily protein: ChIP-seq (seedling)
- AT4G15240, glycosyltransferase (DUF604): ChIP-seq (seedling)
- AT4G15610, Uncharacterized protein family (UPF0497): ChIP-seq (seedling)
- AT4G15630, Uncharacterized protein family (UPF0497): ChIP-seq (seedling)
- ATOEP16-2 (AT4G16160), Mitochondrial import inner membrane translocase subunit Tim17/Tim22/Tim23 family protein: ChIP-seq (seedling)

Regulon: GBF2 regulon
Regulator gene: AT4G01120, G-box binding factor 2
